iHN637: Ubiquinone and other terpenoid-quinone biosynthesis
Organism: Clostridium ljungdahlii DSM 13528
7 reactions and 6 genes.

reaction | equation | compartment | EC | gene rule | PMID
MECDPDH2: 2C-methyl-D-erythritol 2,4 cyclodiphosphate dehydratase | 2-C-methyl-D-erythritol 2,4-cyclodiphosphate + NADH -> 1-hydroxy-2-methyl-2-(E)-butenyl 4-diphosphate + H2O + NAD+ | cytosol | - | CLJU_RS06430 | -
IPDPS: 1-hydroxy-2-methyl-2-(E)-butenyl 4-diphosphate reductase (ipdp) | 1-hydroxy-2-methyl-2-(E)-butenyl 4-diphosphate + H+ + NADH -> H2O + Isopentenyl diphosphate + NAD+ | cytosol | 1.17.1.2 | CLJU_RS10465 | -
DMATT: Dimethylallyltranstransferase | Dimethylallyl diphosphate + Isopentenyl diphosphate -> Geranyl diphosphate + Diphosphate | cytosol | 2.5.1.1 | CLJU_RS05465 | -
OCTDPS: Octaprenyl pyrophosphate synthase | Farnesyl diphosphate + 5 Isopentenyl diphosphate -> All-trans-Octaprenyl diphosphate + 5 Diphosphate | cytosol | 2.5.1.90 | CLJU_RS19850 | -
DHNAOT4: 1,4-dihydroxy-2-naphthoate octaprenyltransferase | 1,4-Dihydroxy-2-naphthoate + H+ + All-trans-Octaprenyl diphosphate -> 2-Demethylmenaquinol 8 + CO2 + Diphosphate | cytosol | 2.5.1.74 | CLJU_RS19835 | -
AMMQLT8: S-adenosylmethione:2-demthylmenaquinole methyltransferase (menaquinone 8) | 2-Demethylmenaquinol 8 + S-Adenosyl-L-methionine -> S-Adenosyl-L-homocysteine + H+ + Menaquinol 8 | cytosol | 2.1.1.163 | CLJU_RS19845 | -
DMPPS: 1-hydroxy-2-methyl-2-(E)-butenyl 4-diphosphate reductase (dmpp) | 1-hydroxy-2-methyl-2-(E)-butenyl 4-diphosphate + H+ + NADH -> Dimethylallyl diphosphate + H2O + NAD+ | cytosol | 1.17.1.2 | CLJU_RS10465 | -